3-Hydroxy-5-oxohexanoyl-CoA (cpd14989) in ModelSEED biochemistry

formula C27H40N7O19P3S, charge -4, mass 892.0; SMILES CC(=O)CC(O)CC(=O)SCCNC(=O)CCNC(=O)[C@H](O)C(C)(C)COP(=O)([O-])OP(=O)([O-])OC[C@H]1O[C@@H](n2cnc3c(N)ncnc32)[C@H](O)[C@@H]1OP(=O)([O-])[O-]; InChIKey LTOOEXBCTAXFSU-SNIDVWGTSA-J

Synonyms: 3-hydroxy-5- oxohexanoyl-CoA

KEGG C16273; MetaCyc CPD-20

Formed in:
- Acetyl-CoA + 3-Hydroxy-5-oxohexanoate <=> Acetate + 3-Hydroxy-5-oxohexanoyl-CoA (rxn07623, EC 2.8.3.-, 2.8.3.8)
Consumed in:
- CoA + 3-Hydroxy-5-oxohexanoyl-CoA <=> Acetyl-CoA + (S)-3-Hydroxybutyryl-CoA (rxn07624, EC 2.3.1.-)